Candidate Homo sapiens genes, from OCR of the figure and alias matching: LRP6, LRP5, MYC, SFRP2, DKK1, DKK2, ID4, DKK3, CTNNB1, APC, GSK3B, BCL9, NANOG, MMP7

Caption: Mechanisms of Wnt-driven progression in breast cancer. This schematic illustrates how epigenetic dysregulation and canonical Wnt/β-catenin signaling drive breast cancer progression. Promoter hypermethylation of Wnt antagonists (SFRP1–3, DKK1–3, and ID4) leads to their transcriptional silencing, removing inhibitory control and enabling constitutive Wnt activation [89,91,92,93,94]. Wnt ligand binding to Frizzled and LRP5/6 disrupts the β-catenin destruction complex (AXIN, APC, GSK3β, and CK1α), resulting in β-catenin stabilization and nuclear accumulation. Nuclear β-catenin associates with TCF/LEF and co-activators such as BCL9 to induce transcription of target genes (CCND1, MYC, AXIN2, LGR5, MMP7, and WNT3A) that promote proliferative and stemness-associated programs [89,95,101]. Aberrant Wnt signaling drives key oncogenic phenotypes, including epithelial–mesenchymal transition (EMT), invasion, cancer stem cell (CSC) maintenance, therapy resistance, and enrichment of basal-like features associated with poor prognosis [90,96]. These processes contribute to progression from ductal carcinoma in situ (DCIS), characterized by predominantly membranous β-catenin, to high-risk DCIS with cytoplasmic and nuclear accumulation, and ultimately to invasive ductal carcinoma (IDC) with enhanced invasiveness and transcriptional reprogramming [95]. Additional modulators, such as focal adhesion kinase (FAK), further amplify Wnt signaling by increasing WNT3A expression, β-catenin activity, and CSC self-renewal while promoting radioresistance [97]. Arrows indicate directionality of pathway activation and disease progression. Me denotes DNA methylation
Paper: Racial Disparity in Ductal Carcinoma in Situ: Risk-Predictive and Actionable Biomarkers for Early Intervention. Dana Franklin, et al. Cancers (Basel). 2026 Jun;18(11). PMC13255742, F1
Pathway figure: Wnt-driven progression in breast cancer
